Inositol phosphate metabolism in Acinetobacter baumannii ATCC 17978
Subsystem of iACB23LX: Novel high-quality model of A. baumannii ATCC 17978 (BioModels MODEL2309120001), a genome-scale metabolic model of Acinetobacter baumannii ATCC 17978. It holds 4 reactions and 4 genes.

- H2O + 1D-myo-Inositol 1-phosphate → Myo-Inositol + Phosphate in the cytosol. Myo-inositol 1-phosphatase (EC 3.1.3.25), encoded by YP_001086104.1. Rhea 27670, 27671; KEGG R01185; MetaNetX MNXR101570.
- Myo-Inositol + NAD+ → 2-Inosose + H+ + NADH in the cytosol. Inositol 2-dehydrogenase (EC 1.1.1.18), encoded by YP_001083150.1. Rhea 16949, 16950; KEGG R01183; MetaNetX MNXR100842.
- CoA + Malonate semialdehyde + NAD+ → Acetyl-CoA + CO2 + NADH in the cytosol. Methylmalonate-semialdehyde dehydrogenase (malonic semialdehyde) (EC 1.2.1.18, 1.2.1.27), encoded by YP_001085261.1. Rhea 22992, 22993; KEGG R00705; MetaNetX MNXR101665.
- Dihydroxyacetone phosphate ⇌ Glyceraldehyde 3-phosphate in the cytosol. Triose-phosphate isomerase (EC 5.3.1.1), encoded by YP_001083396.1. Rhea 18585, 18586; KEGG R01015; MetaNetX MNXR104918.

Genes: YP_001083150.1, YP_001086104.1, YP_001085261.1, YP_001083396.1